# Isopentenyladenosine-5'-triphosphate + H2O <=> Isopentenyladenosine-5'-diphosphate + Orthophosphate
KEGG reaction R08061

[Equation]
Isopentenyladenosine-5'-triphosphate + H2O <=> Isopentenyladenosine-5'-diphosphate + Orthophosphate

[Compounds]
* H2O (C00001, H2O)
* Orthophosphate (C00009, H3PO4)
* Isopentenyladenosine-5'-triphosphate (C16424, C15H24N5O13P3)
* Isopentenyladenosine-5'-diphosphate (C16426, C15H23N5O10P2)

[Substrate-product pairs]
* Isopentenyladenosine-5'-triphosphate / Isopentenyladenosine-5'-diphosphate (RC00002)

[Pathways]
* Zeatin biosynthesis (map00908)
